Reaction: CoA-cholest-4-en-3-one C5 side chain + propanoyl-CoA = CoA-24-one-cholest-4-en-3-one C8 side chain + CoA
Not balanced or not checked.
Compounds:
- CoA-cholest-4-en-3-one C5 side chain (MNXM1092702; biggM:cholc5coa)
- propanoyl-CoA (MNXM1364266; chebi:57392), C24H36N7O17P3S, charge -4, SMILES CCC(=O)SCCNC(=O)CCNC(=O)[C@H](O)C(C)(C)COP(=O)([O-])OP(=O)([O-])OC[C@H]1O[C@@H](N2C=NC3=C2N=CN=C3N)[C@H](O)[C@@H]1OP(=O)([O-])[O-]
- CoA-24-one-cholest-4-en-3-one C8 side chain (MNXM1093474; biggM:ocholc8coa)
- CoA (MNXM727276; chebi:57287), C21H32N7O16P3S, charge -4, SMILES CC(C)(COP(=O)([O-])OP(=O)([O-])OC[C@H]1O[C@@H](N2C=NC3=C2N=CN=C3N)[C@H](O)[C@@H]1OP(=O)([O-])[O-])[C@@H](O)C(=O)NCCC(=O)NCCS

The same reaction in each source database:
- BiGG: Propanoyl-CoA + CoA-cholest-4-en-3-one C5 side chain = Coenzyme A + CoA-24-one-cholest-4-en-3-one C8 side chain

Names: MNXR76950

Source identifiers: BiGG FADE51
MetaNetX MNXR157281
